GMP biosynthesis in Borreliella burgdorferi (strain N40) (Borrelia burgdorferi)

Class: Purine metabolism

Sub-pathway: GMP from XMP (L-Gln route)
Step 1 of 1: GMP synthase [glutamine-hydrolyzing], gene guaA (BbuN40_B18), UniProt E4QHI6, EC 6.3.5.2
  XMP + L-glutamine + ATP + H2O = GMP + L-glutamate + AMP + diphosphate + 2 H(+) [RHEA:11680]
  Function: Catalyzes the synthesis of GMP from XMP.
